Xanthinuria Type II
Source: PathBank, through Pathway Commons. Organism: Homo sapiens.
Pathway Commons derived these pairs by rule from the database's reactions. Any PMIDs belong to those reactions, and may not test the pair.

Relations between its molecules:
- ADCY2 changes the state of PRKAR1A, PRKAR1B, PRKAR2A, PRKAR2B [PMID 1677768, 2001286, 2114169, 3104109, 6328915, 7589461 and 23 more].
- GNAS changes the state of PRKAR1A, PRKAR1B [PMID 1677768, 2001286, 2114169, 3104109, 6328915, 7589461 and 26 more]; PRKAR2A, PRKAR2B [PMID 1677768, 2001286, 2114169, 3104109, 6328915, 7589461 and 23 more].
- ADA catalyses a step that precedes the step catalysed by AMPD1, GMPS, NT5C2; GMPR [PMID 6947796, 12381379]; PNP [PMID 114517, 1384322, 2104852, 3029074, 3182793, 6087295 and 7 more].
- Each of ADCY2, GNAS catalyses a step that precedes the step catalysed by PDE4D [PMID 1677768, 2001286, 2114169, 3104109, 6328915, 7589461 and 28 more].
- ADSL catalyses a step that precedes the step catalysed by ADSS1, ADSS2, APRT, PAICS, PRPS1L1; AK1 [PMID 1302001, 2004782, 16973378]; AMPD1 [PMID 1302001, 1400401, 1429593, 2004782, 2345176, 8366112 and 3 more]; ATIC [PMID 1302001, 2004782, 8366112, 8567683, 9378707, 10958654 and 5 more].
- ADSS1 catalyses a step that precedes the step catalysed by ADSL [PMID 1592113, 8366112, 10958654, 15786719, 16973378]; AMPD1, ATIC, GMPR, HPRT1, IMPDH1, NT5C2, PAICS.
- ADSS2 catalyses a step that precedes the step catalysed by ADSL [PMID 1302001, 1592113, 2004782, 2004783, 8366112, 10958654 and 2 more]; AMPD1, ATIC, GMPR, HPRT1, IMPDH1, NT5C2, PAICS.
- AK1 catalyses a step that precedes the step catalysed by GUK1, NME6; NT5C2 [PMID 11133996].
- AMPD1 catalyses a step that precedes the step catalysed by ADA, ADSL, AK1, APRT, GMPR, GMPS, HPRT1, PRPS1L1; ADSS1 [PMID 1429593, 1592113, 9857047, 15786719]; ADSS2 [PMID 1400401, 1429593, 1592113, 2004783, 2345176, 9857047 and 1 more]; ATIC [PMID 1400401, 2345176, 9378707, 11948179, 14966129]; IMPDH1 [PMID 1400401, 1429593, 2345176, 2902093, 7763314, 7903306 and 2 more]; NT5C2 [PMID 1383219, 1400401, 1429593, 2159925, 2345176, 2549385 and 7 more].
- APRT catalyses a step that precedes the step catalysed by ADSL, ATIC, GDA, GMPR, GUK1, HPRT1, PNP, PPAT, PRPS1L1; AK1 [PMID 7056730, 14674717, 15196008]; AMPD1 [PMID 457664, 1400401, 1429593, 2345176, 7056730, 9857047 and 3 more]; NT5C2 [PMID 7056730, 11133996, 14674717, 15196008].
- ATIC catalyses a step that precedes the step catalysed by ADSL, AMPD1, APRT, GART, HPRT1; ADSS1 [PMID 1592113, 8567683, 11096114, 11948179, 15786719, 18388293]; ADSS2 [PMID 1592113, 2004783, 8567683, 9378707, 11096114, 11948179 and 3 more]; GMPR [PMID 11948179]; IMPDH1 [PMID 2902093, 7763314, 7903306, 8567683, 9378707, 11096114 and 4 more]; NT5C2 [PMID 1383219, 2159925, 2549385, 2848805, 8567683, 9378707 and 9 more].
- ENTPD8 catalyses a step that precedes the step catalysed by ADSS1, ADSS2, AMPD1, ATIC, GMPR, HPRT1, IMPDH1, NT5C2.
- GART catalyses a step that precedes the step catalysed by ATIC; PFAS [PMID 2147474, 8110788, 11381136, 12450384, 18388293].
- GDA catalyses a step that precedes the step catalysed by ADA, AMPD1, GMPS, HPRT1; GMPR [PMID 2372926, 3966794, 10075721, 20023034]; PNP [PMID 6087295, 9305963, 10075721].
- GMPR catalyses a step that precedes the step catalysed by ADA, AMPD1, APRT, GMPS, HPRT1; ADSS1 [PMID 218932, 1592113, 12009299, 15786719, 16359702]; ADSS2 [PMID 218932, 1592113, 8188226, 12009299, 15786719, 16359702]; ATIC [PMID 8188226, 9378707, 11948179, 12009299, 14966129]; GUK1 [PMID 8663313]; IMPDH1 [PMID 218932, 7903306, 8188226, 12009299, 16359702, 16464785]; NT5C2 [PMID 218932, 1383219, 2159925, 2549385, 2848805, 8188226 and 7 more].
- GMPS catalyses a step that precedes the step catalysed by ADSL, APRT, HPRT1, PPAT, PRPS1L1; AK1 [PMID 8089153]; AMPD1 [PMID 1400401, 1429593, 2345176, 7706277, 8089153, 9857047 and 1 more]; GMPR [PMID 218932, 7706277, 8089153, 8188226, 12009299, 16359702]; GUK1 [PMID 197968, 211390, 8089153, 8663313, 17277075, 23816837]; NT5C2 [PMID 8089153, 8450671, 10766785, 11133996].
- Each of GUCY1A2, GUCY1B1 catalyses a step that precedes the step catalysed by PDE10A [PMID 1352257, 1356371, 7601467, 7761400, 7777544, 7954658 and 31 more].
- GUK1 catalyses a step that precedes the step catalysed by APRT, HPRT1; GMPR [PMID 8188226, 12009299]; NME6 [PMID 8663313]; NT5C2 [PMID 8450671, 10899995].
- HPRT1 catalyses a step that precedes the step catalysed by ADSS1 [PMID 6093778, 9132023, 15786719]; ADSS2 [PMID 1592113, 2004783, 3008106, 6093778, 6853490, 9132023]; AMPD1, APRT, GDA, GMPS, PNP, PPAT, PRPS1L1; ATIC [PMID 3008106, 6853490, 9378707, 11948179, 14966129]; GMPR [PMID 3008106, 6093778, 6853490, 8188226, 9132023, 12009299]; GUK1 [PMID 3008106, 6853490, 8663313, 9132023]; IMPDH1 [PMID 942489, 2902093, 3008106, 5767308, 6093778, 6853490 and 3 more]; NT5C2 [PMID 3008106, 6093778, 6853490, 8450671, 9132023, 10766785 and 1 more].
- IMPDH1 catalyses a step that precedes the step catalysed by GMPS [PMID 942489, 2902093, 7706277, 7763314, 7903306, 8089153 and 2 more]; HPRT1; NT5C2 [PMID 2848805, 2902093, 7763314, 15699053, 16464785].
- ITPA catalyses a step that precedes the step catalysed by ADSS1, ADSS2 [PMID 1592113, 11278832, 15786719, 20081199]; AMPD1, APRT, GMPR, GUK1, HPRT1; ATIC [PMID 9378707, 11278832, 11948179, 14966129]; IMPDH1 [PMID 7903306, 11278832, 16464785, 20081199]; NT5C2 [PMID 1383219, 2159925, 2549385, 2848805, 11133996, 11278832 and 8 more].
- NME6 catalyses a step that precedes the step catalysed by ADCY2, AK1, GNAS, GUK1, PRPS1L1; ENTPD8 [PMID 31912, 237878, 1968061, 3511062, 4380255, 8981046 and 3 more]; GUCY1A2, GUCY1B1 [PMID 1352257, 7601467, 7761400, 7777544, 7954658, 8838319 and 8 more]; ITPA [PMID 7050910, 10727395, 11278832].
- NT5C2 catalyses a step that precedes the step catalysed by ADA [PMID 280136, 2159925, 6947796, 8450671, 11133996, 12381379 and 2 more]; AK1, GUK1; PNP [PMID 114517, 2159925, 2737800, 2848805, 6087295, 8450671 and 8 more].
- NUDT2 catalyses a step that precedes the step catalysed by APRT, GMPR, HPRT1; GUK1 [PMID 8663313]; NT5C2 [PMID 7767787, 9479504, 10766785, 11133996].
- NUDT5 catalyses a step that precedes the step catalysed by ADSL, APRT; AK1 [PMID 10567213, 10722730, 12717453]; AMPD1 [PMID 1400401, 1429593, 2345176, 9857047, 10567213, 10722730 and 5 more]; PRPS1L1 [PMID 4328836, 17052728, 18462755, 21389046, 25692488, 27257257].
- PAICS catalyses a step that precedes the step catalysed by ADSL [PMID 1302001, 2004782, 2183217, 2253271, 8366112, 10958654 and 3 more]; ADSS1; ADSS2 [PMID 1592113].
- PDE10A catalyses a step that precedes the step catalysed by APRT, HPRT1; GMPR [PMID 218932, 8188226, 8557689, 8786098, 8884271, 9210593 and 16 more]; GUK1 [PMID 8663313, 8786098, 8884271, 9210593, 9419816, 9624146 and 11 more]; NT5C2 [PMID 8450671, 8786098, 8884271, 9210593, 9419816, 9624146 and 21 more].
- PDE4D catalyses a step that precedes the step catalysed by ADSL, APRT, PRPS1L1; AK1 [PMID 8884271, 9210593, 9419816, 10725373, 10872825, 10906126 and 13 more]; AMPD1 [PMID 1400401, 1429593, 2345176, 8562305, 8884271, 9102399 and 26 more].
- PFAS catalyses a step that precedes the step catalysed by PPAT.
- PNP catalyses a step that precedes the step catalysed by ADA [PMID 6087295, 9305963, 12381379, 15016824]; APRT [PMID 6087295, 9305963, 14674717, 15196008]; GDA [PMID 114517, 2104852, 2372926, 3029074, 3966794, 6087295 and 5 more]; HPRT1 [PMID 114517, 3008106, 6087295, 6093778, 6853490, 9132023 and 3 more]; NT5C2.
- PPAT catalyses a step that precedes the step catalysed by APRT, GMPS, HPRT1, PFAS, PRPS1L1; GART [PMID 762062, 2147474, 2183217, 4348202, 4726295, 8106516 and 3 more].
- PRPS1L1 catalyses a step that precedes the step catalysed by ADCY2, ADSL, AK1, GNAS; AMPD1 [PMID 1429593, 4328836, 9857047]; APRT [PMID 457664, 865583, 1746557, 3343350, 4328836, 7056730 and 3 more]; HPRT1 [PMID 1282899, 2738157, 4328836, 5767308, 6093778, 6300847 and 3 more]; PPAT [PMID 762062, 4328836, 4348202, 4726295, 8106516, 8380692 and 1 more].
- 5'-Phosphoribosyl-N-formylglycinamide is consumed under control of PFAS.
- water is consumed under control of ATAD1, ENTPD8; ENTPD5 [PMID 8955160, 9676430]; ITPA [PMID 10727395].
- ATP is consumed under control of ADCY2 [PMID 7814360, 12834807, 14734786]; ATAD1, GNAS, NME6, PRPS1L1.
- Each of glycine, N(1)-(5-phospho-D-ribosyl)glycinamide, 2-formamido-N(1)-(5-phospho-D-ribosyl)acetamidine is consumed under control of GART.
- 10-formyltetrahydrofolic acid is consumed under control of ATIC, GART.
- 5'-xanthylic acid is consumed under control of GMPS, HPRT1, NT5C2.
- P(1),P(4)-bis(5'-guanosyl) tetraphosphate is consumed under control of NUDT2 [PMID 7487923, 15596429].
- N(6)-(1,2-dicarboxyethyl)-AMP is consumed under control of ADSL, ADSS1, ADSS2.
- GTP is consumed under control of ENTPD8, GUCY1A2, ITPA, NME6; GUCY1B1 [PMID 22171090].
- L-glutamic acid is consumed under control of PPAT.
- adenosine 5'-monophosphate is consumed under control of ADSL, AK1, APRT, ENTPD5, PRPS1L1; AMPD1 [PMID 1400401, 2345176].
- ITP is consumed under control of ENTPD8, ITPA, NME6.
- ammonia is consumed under control of ADA, AMPD1, GMPR, GMPS.
- dADP is consumed under control of AK1, ENTPD5, NME6, RRM1, RRM2.
- 2'-deoxyguanosine 5'-monophosphate is consumed under control of DGUOK, GUK1, NT5C2.
- guanine is consumed under control of APRT; GDA [PMID 2372926, 3966794, 10075721, 19470646]; HPRT1 [PMID 1282899, 2738157, 3008106, 6300847, 6853490, 9132023 and 2 more]; PNP [PMID 6087295, 9305963].
- dATP is consumed under control of NME6.
- Each of alpha-D-ribose 1-phosphate, 2-deoxy-D-ribofuranose 1-phosphate is consumed under control of PNP.
- adenosine is consumed under control of ADA [PMID 2166947, 2783588, 3182793, 6947796, 12381379, 15016824 and 2 more]; PNP [PMID 6087295, 9305963].
- adenine is consumed under control of APRT [PMID 457664, 865583, 1746557, 3343350, 7056730, 7915931 and 4 more]; PNP [PMID 6087295, 9305963].
- guanosine is consumed under control of PNP [PMID 114517, 1384322, 2104852, 3029074, 6087295, 6771276 and 1 more].
- ADP is consumed under control of ENTPD5 [PMID 8955160, 9676430]; GUK1, NME6.
- ADP-D-ribose is consumed under control of NUDT5.
- L-aspartic acid is consumed under control of ADSS1, ADSS2, PAICS.
- 5-O-phosphono-alpha-D-ribofuranosyl diphosphate is consumed under control of APRT, HPRT1, PPAT, PRPS1L1.
- 2'-deoxyguanosine is consumed under control of DGUOK [PMID 2845866, 6295492, 8692979, 11427893]; NT5C2; PNP [PMID 1384322, 2104852, 3029074, 6087295, 6771276, 9305963 and 1 more].
- IMP is consumed under control of ADSS1, ADSS2, AMPD1, ATIC, GMPR, HPRT1, IMPDH1, NT5C2.
- 2'-deoxyadenosine is consumed under control of ADA [PMID 2166947, 2783588, 3182793, 6947796, 12381379, 15016824]; NT5C2; PNP [PMID 6087295, 9305963].
- guanosine 5'-monophosphate is consumed under control of APRT, GMPR, GUK1, HPRT1, NT5C2.
- hypoxanthine is consumed under control of HPRT1 [PMID 1282899, 2738157, 3008106, 6093778, 6300847, 6853490 and 3 more]; PNP [PMID 6087295, 9305963, 14706628]; XDH [PMID 2610112, 7929072, 8670112, 17301077, 18538891, 18538892 and 1 more].
- 3',5'-cyclic AMP is consumed under control of PDE4D.
- GDP is consumed under control of ENTPD5, GUK1, NME6.
- inosine is consumed under control of PNP [PMID 114517, 1384322, 2104852, 3029074, 6087295, 6771276 and 2 more].
- 9H-xanthine is consumed under control of HPRT1; PNP [PMID 6087295, 9305963]; XDH [PMID 6094556, 8670112, 12637268, 17301077, 23203137].
- 2'-deoxyadenosine 5'-monophosphate is consumed under control of AK1, NT5C2.
- IDP is consumed under control of ENTPD8, NME6.
- fumaric acid is consumed under control of ADSL.
- L-glutamine is consumed under control of PFAS; PPAT [PMID 8106516, 8380692, 9108165].
- xanthosine is consumed under control of PNP [PMID 6087295, 9305963, 12180982].
- SAICAR is consumed under control of ADSL, PAICS.
- phosphate(3-) is consumed under control of ENTPD5.
- Each of 5-formamido-1-(5-phospho-D-ribosyl)imidazole-4-carboxamide, 5,6,7,8-tetrahydrofolic acid is consumed under control of ATIC.
- AICA ribonucleotide is consumed under control of ADSL, APRT, ATIC.
- 5-aminoimidazole-4-carboxamide is consumed under control of APRT.
- 2',3'-cyclic GMP is consumed under control of PDE10A.
- Each of 5-amino-1-(5-phospho-D-ribosyl)imidazole-4-carboxylic acid, 5-amino-1-(5-phospho-D-ribosyl)imidazole is consumed under control of PAICS.
- dGDP is consumed under control of GUK1, NME6, RRM1, RRM2.
- 2'-deoxyinosine is consumed under control of ADA; PNP [PMID 1384322, 2104852, 3029074, 6087295, 6771276, 9305963 and 2 more].
- 5-phospho-beta-D-ribosylamine is consumed under control of GART, PPAT.
- D-ribofuranose 5-phosphate is consumed under control of PRPS1L1.
- 5'-Phosphoribosyl-N-formylglycinamide is used to produce 2-formamido-N(1)-(5-phospho-D-ribosyl)acetamidine, L-glutamic acid.
- water is used to produce adenosine 5'-monophosphate [PMID 8955160, 9676430]; ADP, GDP, guanosine 5'-monophosphate, phosphate(3-), phosphoric acid.
- ATP is used to produce 5-O-phosphono-alpha-D-ribofuranosyl diphosphate, ADP, GTP, adenosine 5'-monophosphate, diphosphate(4-), phosphoric acid; 3',5'-cyclic AMP [PMID 6285339, 7814360, 12724328, 12834807, 14734786, 15521361].
- glycine is used to produce N(1)-(5-phospho-D-ribosyl)glycinamide.
- 10-formyltetrahydrofolic acid is used to produce 5'-Phosphoribosyl-N-formylglycinamide, 5,6,7,8-tetrahydrofolic acid, 5-formamido-1-(5-phospho-D-ribosyl)imidazole-4-carboxamide.
- 5'-xanthylic acid is used to produce 5-O-phosphono-alpha-D-ribofuranosyl diphosphate, 9H-xanthine, adenosine 5'-monophosphate, guanosine 5'-monophosphate, xanthosine.
- Each of P(1),P(4)-bis(5'-guanosyl) tetraphosphate, 2',3'-cyclic GMP is used to produce guanosine 5'-monophosphate.
- N(6)-(1,2-dicarboxyethyl)-AMP is used to produce IMP, L-aspartic acid, adenosine 5'-monophosphate, fumaric acid.
- GTP is used to produce 2',3'-cyclic GMP, ATP, guanosine 5'-monophosphate, phosphate(3-); GDP [PMID 8774883, 11604548, 15780592, 17097148, 17604717, 18466115 and 2 more].
- L-glutamic acid is used to produce 5-O-phosphono-alpha-D-ribofuranosyl diphosphate, L-glutamine.
- adenosine 5'-monophosphate is used to produce 5-O-phosphono-alpha-D-ribofuranosyl diphosphate, ATP, D-ribofuranose 5-phosphate, IMP, N(6)-(1,2-dicarboxyethyl)-AMP, ammonia, water; adenine [PMID 692402, 6778226]; ADP [PMID 195572, 8843353, 9434148, 11485571].
- ITP is used to produce ATP, IDP, IMP.
- ammonia is used to produce 2'-deoxyadenosine, adenosine 5'-monophosphate, guanosine 5'-monophosphate.
- dADP is used to produce 2'-deoxyadenosine 5'-monophosphate, ATP, dATP.
- 2'-deoxyguanosine 5'-monophosphate is used to produce 2'-deoxyguanosine, ATP, dGDP.
- guanine is used to produce ammonia, guanosine 5'-monophosphate; 2'-deoxyguanosine, guanosine [PMID 2104852, 3029074, 6087295, 6771276, 9305963]; 9H-xanthine [PMID 10075721, 19470646].
- dATP is used to produce ATP, dADP.
- alpha-D-ribose 1-phosphate is used to produce adenosine, guanosine, inosine, xanthosine.
- adenosine is used to produce ammonia [PMID 15926889, 20147294]; alpha-D-ribose 1-phosphate; adenine [PMID 6087295, 9305963]; inosine [PMID 3182793, 12381379, 15016824, 15926889, 20147294].
- adenine is used to produce adenosine 5'-monophosphate [PMID 692402, 6778226, 14674717, 15196008]; 2'-deoxyadenosine, adenosine [PMID 6087295, 9305963].
- guanosine is used to produce guanine [PMID 2104852, 3029074, 6087295, 6771276, 9305963]; alpha-D-ribose 1-phosphate.
- ADP is used to produce ATP, guanosine 5'-monophosphate; adenosine 5'-monophosphate [PMID 195572, 8843353, 8955160, 9434148, 9676430, 11278936 and 1 more].
- ADP-D-ribose is used to produce D-ribofuranose 5-phosphate, adenosine 5'-monophosphate.
- Each of L-aspartic acid, fumaric acid is used to produce N(6)-(1,2-dicarboxyethyl)-AMP, SAICAR.
- 5-O-phosphono-alpha-D-ribofuranosyl diphosphate is used to produce 5'-xanthylic acid, 5-phospho-beta-D-ribosylamine, AICA ribonucleotide, ATP, D-ribofuranose 5-phosphate, IMP, L-glutamic acid, adenosine 5'-monophosphate, guanosine 5'-monophosphate.
- 2'-deoxyguanosine is used to produce 2'-deoxyguanosine 5'-monophosphate, 2-deoxy-D-ribofuranose 1-phosphate; guanine [PMID 2104852, 3029074, 6087295, 6771276, 9305963].
- IMP is used to produce 5'-xanthylic acid, 5-O-phosphono-alpha-D-ribofuranosyl diphosphate, 5-formamido-1-(5-phospho-D-ribosyl)imidazole-4-carboxamide, N(6)-(1,2-dicarboxyethyl)-AMP, adenosine 5'-monophosphate, guanosine 5'-monophosphate, hypoxanthine, inosine.
- 2'-deoxyadenosine is used to produce 2'-deoxyadenosine 5'-monophosphate, 2-deoxy-D-ribofuranose 1-phosphate, ammonia; adenine [PMID 6087295, 9305963]; 2'-deoxyinosine [PMID 3182793, 12381379, 15016824].
- guanosine 5'-monophosphate is used to produce 5-O-phosphono-alpha-D-ribofuranosyl diphosphate, ADP, GDP, IMP, ammonia, guanine, guanosine.
- hypoxanthine is used to produce hydrogen peroxide [PMID 1643670, 3010873, 8343533, 8670112, 11993848, 17301077 and 3 more]; IMP; 2'-deoxyinosine, inosine [PMID 2104852, 3029074, 6087295, 6771276, 9305963, 14706628]; 9H-xanthine [PMID 1643670, 2713424, 3010873, 8248161, 8343533, 8670112 and 5 more].
- 3',5'-cyclic AMP is used to produce adenosine 5'-monophosphate.
- GDP is used to produce ADP, ATP, guanosine 5'-monophosphate; GTP [PMID 9853756, 11752597, 17084085].
- inosine is used to produce alpha-D-ribose 1-phosphate; hypoxanthine [PMID 2104852, 3029074, 6087295, 6771276, 9305963, 14706628].
- 9H-xanthine is used to produce 5'-xanthylic acid; 7,9-dihydro-1H-purine-2,6,8(3H)-trione [PMID 1643670, 8343533, 8670112, 11246119, 12632927, 12637268 and 5 more]; xanthosine [PMID 6087295, 9305963].
- 2'-deoxyadenosine 5'-monophosphate is used to produce 2'-deoxyadenosine, dADP.
- IDP is used to produce IMP, ITP.
- L-glutamine is used to produce 2-formamido-N(1)-(5-phospho-D-ribosyl)acetamidine, 5-phospho-beta-D-ribosylamine, L-glutamic acid.
- xanthosine is used to produce alpha-D-ribose 1-phosphate; 9H-xanthine [PMID 6087295, 9305963].
- SAICAR is used to produce 5-amino-1-(5-phospho-D-ribosyl)imidazole-4-carboxylic acid, AICA ribonucleotide, ATP, L-aspartic acid, fumaric acid.
- N(1)-(5-phospho-D-ribosyl)glycinamide is used to produce 5'-Phosphoribosyl-N-formylglycinamide, 5,6,7,8-tetrahydrofolic acid.
- phosphate(3-) is used to produce dATP.
- 5-formamido-1-(5-phospho-D-ribosyl)imidazole-4-carboxamide is used to produce 10-formyltetrahydrofolic acid, AICA ribonucleotide, IMP.
- AICA ribonucleotide is used to produce 5,6,7,8-tetrahydrofolic acid, 5-O-phosphono-alpha-D-ribofuranosyl diphosphate, 5-aminoimidazole-4-carboxamide, 5-formamido-1-(5-phospho-D-ribosyl)imidazole-4-carboxamide, SAICAR.
- 2-formamido-N(1)-(5-phospho-D-ribosyl)acetamidine is used to produce 5-amino-1-(5-phospho-D-ribosyl)imidazole.
- 5-aminoimidazole-4-carboxamide is used to produce AICA ribonucleotide.
- 5,6,7,8-tetrahydrofolic acid is used to produce 10-formyltetrahydrofolic acid, AICA ribonucleotide.
- 5-amino-1-(5-phospho-D-ribosyl)imidazole-4-carboxylic acid is used to produce 5-amino-1-(5-phospho-D-ribosyl)imidazole, SAICAR.
- 2-deoxy-D-ribofuranose 1-phosphate is used to produce 2'-deoxyadenosine, 2'-deoxyguanosine, 2'-deoxyinosine.
- 5-amino-1-(5-phospho-D-ribosyl)imidazole is used to produce 5-amino-1-(5-phospho-D-ribosyl)imidazole-4-carboxylic acid.
- dGDP is used to produce 2'-deoxyguanosine 5'-monophosphate, ATP, dGTP.
- 2'-deoxyinosine is used to produce 2'-deoxyadenosine, 2-deoxy-D-ribofuranose 1-phosphate; hypoxanthine [PMID 2104852, 3029074, 6087295, 6771276, 9305963, 14706628].
- 5-phospho-beta-D-ribosylamine is used to produce 5-O-phosphono-alpha-D-ribofuranosyl diphosphate, L-glutamine, N(1)-(5-phospho-D-ribosyl)glycinamide.
- D-ribofuranose 5-phosphate is used to produce 5-O-phosphono-alpha-D-ribofuranosyl diphosphate, adenosine 5'-monophosphate.
- ADA controls production of 2'-deoxyadenosine, ammonia; inosine [PMID 3182793, 6947796, 12381379, 15016824, 16221767]; 2'-deoxyinosine [PMID 3182793, 6947796, 12381379, 15016824].
- ADCY2 controls production of 3',5'-cyclic AMP [PMID 7814360, 12834807, 14734786]; diphosphate(4-).
- ADSL controls production of AICA ribonucleotide, N(6)-(1,2-dicarboxyethyl)-AMP, SAICAR, fumaric acid; adenosine 5'-monophosphate [PMID 1302001, 2004782].
- Each of ADSS1, ADSS2 controls production of IMP, L-aspartic acid, N(6)-(1,2-dicarboxyethyl)-AMP.
- AK1 controls production of 2'-deoxyadenosine 5'-monophosphate, ADP, dADP.
- AMPD1 controls production of IMP, adenosine 5'-monophosphate, ammonia.
- APRT controls production of adenosine 5'-monophosphate [PMID 14674717, 15196008]; 5-O-phosphono-alpha-D-ribofuranosyl diphosphate, 5-aminoimidazole-4-carboxamide, AICA ribonucleotide, adenine, guanine, guanosine 5'-monophosphate.
- ATAD1 controls production of ADP, phosphoric acid.
- ATIC controls production of 10-formyltetrahydrofolic acid, 5,6,7,8-tetrahydrofolic acid, 5-formamido-1-(5-phospho-D-ribosyl)imidazole-4-carboxamide, AICA ribonucleotide, IMP.
- DGUOK controls production of 2'-deoxyguanosine, 2'-deoxyguanosine 5'-monophosphate.
- ENTPD5 controls production of ADP, dATP, guanosine 5'-monophosphate, water; adenosine 5'-monophosphate [PMID 8955160, 9676430].
- ENTPD8 controls production of GDP, IDP, IMP, phosphate(3-).
- GART controls production of 5'-Phosphoribosyl-N-formylglycinamide, 5,6,7,8-tetrahydrofolic acid, 5-amino-1-(5-phospho-D-ribosyl)imidazole, N(1)-(5-phospho-D-ribosyl)glycinamide.
- GDA controls production of ammonia; 9H-xanthine [PMID 2372926, 3966794, 10075721, 19470646].
- GMPR controls production of IMP, ammonia, guanosine 5'-monophosphate.
- GMPS controls production of adenosine 5'-monophosphate [PMID 4073493]; guanosine 5'-monophosphate.
- GNAS controls production of 3',5'-cyclic AMP [PMID 11895442, 12724320, 15598656]; diphosphate(4-).
- Each of GUCY1A2, GUCY1B1 controls production of 2',3'-cyclic GMP.
- GUK1 controls production of 2'-deoxyguanosine 5'-monophosphate, ADP, GDP, dGDP, guanosine 5'-monophosphate.
- HPRT1 controls production of 5'-xanthylic acid, 5-O-phosphono-alpha-D-ribofuranosyl diphosphate, 9H-xanthine, IMP, guanine, guanosine 5'-monophosphate, hypoxanthine.
- IMPDH1 controls production of 5'-xanthylic acid.
- ITPA controls production of IMP, guanosine 5'-monophosphate.
- NME6 controls production of ADP, ATP, GDP, GTP, IDP, ITP, dADP, dATP, dGTP.
- NT5C2 controls production of 2'-deoxyadenosine 5'-monophosphate, 2'-deoxyguanosine 5'-monophosphate; guanosine [PMID 2157703, 2848805, 8450671, 10681516, 10766785, 11083867 and 2 more]; 2'-deoxyguanosine [PMID 2157703, 2848805, 10681516, 10766785, 10899995, 11083867 and 2 more]; 2'-deoxyadenosine [PMID 8450671]; inosine [PMID 1383219, 2157703, 2159925, 2549385, 2848805, 10681516 and 7 more]; xanthosine [PMID 2848805, 15699053].
- Each of NUDT2, PDE10A controls production of guanosine 5'-monophosphate.
- NUDT5 controls production of adenosine 5'-monophosphate [PMID 10567213, 10722730, 12717453]; D-ribofuranose 5-phosphate.
- PAICS controls production of 5-amino-1-(5-phospho-D-ribosyl)imidazole, 5-amino-1-(5-phospho-D-ribosyl)imidazole-4-carboxylic acid, L-aspartic acid, SAICAR.
- PDE4D controls production of adenosine 5'-monophosphate [PMID 8884271, 9210593, 9419816, 10725373, 10872825, 10906126 and 13 more].
- PFAS controls production of 2-formamido-N(1)-(5-phospho-D-ribosyl)acetamidine, L-glutamic acid.
- PNP controls production of guanine [PMID 114517, 2104852, 3029074, 6087295, 6771276, 9305963 and 1 more]; 2-deoxy-D-ribofuranose 1-phosphate, alpha-D-ribose 1-phosphate; 2'-deoxyadenosine, 2'-deoxyguanosine, adenine, adenosine, guanosine, xanthosine [PMID 6087295, 9305963]; hypoxanthine [PMID 114517, 2104852, 3029074, 6087295, 6771276, 9305963 and 2 more]; 2'-deoxyinosine, inosine [PMID 6087295, 9305963, 14706628]; 9H-xanthine [PMID 6087295, 9305963, 12180982].
- PPAT controls production of 5-O-phosphono-alpha-D-ribofuranosyl diphosphate, 5-phospho-beta-D-ribosylamine, L-glutamic acid, L-glutamine.
- PRPS1L1 controls production of 5-O-phosphono-alpha-D-ribofuranosyl diphosphate, ATP, D-ribofuranose 5-phosphate, adenosine 5'-monophosphate.
- Each of RRM1, RRM2 controls production of dADP, dGDP.
- XDH controls production of hydrogen peroxide [PMID 6094556, 8670112, 12637268, 17301077, 18538891, 18538892 and 1 more]; 9H-xanthine [PMID 2610112, 8670112, 17301077, 18538891, 18538892, 23203137]; 7,9-dihydro-1H-purine-2,6,8(3H)-trione [PMID 6094556, 8670112, 9091892, 12637268, 17301077, 19158351 and 2 more].
- 5'-Phosphoribosyl-N-formylglycinamide reacts with L-glutamine.
- water reacts with ADP, ATP, GDP, GTP.
- ATP reacts with D-ribofuranose 5-phosphate, GDP.
- glycine reacts with 5-phospho-beta-D-ribosylamine.
- 10-formyltetrahydrofolic acid reacts with AICA ribonucleotide, N(1)-(5-phospho-D-ribosyl)glycinamide.
- 5'-xanthylic acid reacts with ammonia, diphosphate(4-).
- Each of N(6)-(1,2-dicarboxyethyl)-AMP, adenosine, guanosine, 2'-deoxyguanosine, inosine, xanthosine reacts with phosphate(3-).
- Each of GTP, ITP, 2'-deoxyguanosine 5'-monophosphate, dATP reacts with ADP.
- L-glutamic acid reacts with 5-phospho-beta-D-ribosylamine, diphosphate(4-).
- adenosine 5'-monophosphate reacts with 5-O-phosphono-alpha-D-ribofuranosyl diphosphate, diphosphate(4-), fumaric acid, phosphoric acid.
- ammonia reacts with 2'-deoxyinosine, IMP.
- dADP reacts with ADP, phosphate(3-).
- guanine reacts with 2-deoxy-D-ribofuranose 1-phosphate, 5-O-phosphono-alpha-D-ribofuranosyl diphosphate, alpha-D-ribose 1-phosphate.
- alpha-D-ribose 1-phosphate reacts with 9H-xanthine, adenine, hypoxanthine.
- carbon dioxide reacts with 5-amino-1-(5-phospho-D-ribosyl)imidazole.
- adenine reacts with 2-deoxy-D-ribofuranose 1-phosphate, 5-O-phosphono-alpha-D-ribofuranosyl diphosphate.
- ADP reacts with GDP, SAICAR, dGDP.
- L-aspartic acid reacts with 5-amino-1-(5-phospho-D-ribosyl)imidazole-4-carboxylic acid, IMP.
- 5-O-phosphono-alpha-D-ribofuranosyl diphosphate reacts with 5-aminoimidazole-4-carboxamide, 9H-xanthine, L-glutamine, hypoxanthine.
- Each of IMP, guanosine 5'-monophosphate reacts with diphosphate(4-).
- 2'-deoxyadenosine reacts with phosphate(3-), phosphoric acid.
- hypoxanthine reacts with 2-deoxy-D-ribofuranose 1-phosphate.
- fumaric acid reacts with AICA ribonucleotide.
- SAICAR reacts with phosphoric acid.
- diphosphate(4-) reacts with 5-phospho-beta-D-ribosylamine, AICA ribonucleotide.
- phosphate(3-) reacts with 2'-deoxyinosine.
- 5-formamido-1-(5-phospho-D-ribosyl)imidazole-4-carboxamide reacts with 5,6,7,8-tetrahydrofolic acid.
- Found in complexes with one another: GUCY1A2, GUCY1B1 [PMID 1683630, 2466984, 14681455, 23505436].
- Found in complexes with one another: RRM1, RRM2 [PMID 14681455, 18997010, 24600515].

Genes (42): ADA, ADCY2, ADSL, ADSS1, ADSS2, AK1, AMPD1, APRT, ATAD1, ATIC, DGUOK, ENTPD5, ENTPD8, GART, GDA, GMPR, GMPS, GNAS, GUCY1A2, GUCY1B1, GUK1, HPRT1, IMPDH1, ITPA, NME6, NT5C2, NUDT2, NUDT5, PAICS, PDE10A, PDE4D, PFAS, PNP, PPAT, PRKAR1A, PRKAR1B, PRKAR2A, PRKAR2B, PRPS1L1, RRM1, RRM2, XDH
Small molecules (61): 10-formyltetrahydrofolic acid; 2',3'-cyclic GMP; 2'-deoxyadenosine; 2'-deoxyadenosine 5'-monophosphate; 2'-deoxyguanosine; 2'-deoxyguanosine 5'-monophosphate; 2'-deoxyinosine; 2-deoxy-D-ribofuranose 1-phosphate; 2-formamido-N(1)-(5-phospho-D-ribosyl)acetamidine; 3',5'-cyclic AMP; 5'-Phosphoribosyl-N-formylglycinamide; 5'-xanthylic acid; 5,6,7,8-tetrahydrofolic acid; 5-O-phosphono-alpha-D-ribofuranosyl diphosphate; 5-amino-1-(5-phospho-D-ribosyl)imidazole; 5-amino-1-(5-phospho-D-ribosyl)imidazole-4-carboxylic acid; 5-aminoimidazole-4-carboxamide; 5-formamido-1-(5-phospho-D-ribosyl)imidazole-4-carboxamide; 5-phospho-beta-D-ribosylamine; 7,9-dihydro-1H-purine-2,6,8(3H)-trione; 9H-xanthine; ADP; ADP-D-ribose; AICA ribonucleotide; ATP; D-ribofuranose 5-phosphate; GDP; GTP; IDP; IMP; ITP; L-aspartic acid; L-glutamic acid; L-glutamine; N(1)-(5-phospho-D-ribosyl)glycinamide; N(6)-(1,2-dicarboxyethyl)-AMP; P(1),P(4)-bis(5'-guanosyl) tetraphosphate; SAICAR; adenine; adenosine; adenosine 5'-monophosphate; alpha-D-ribose 1-phosphate; ammonia; carbon dioxide; dADP; dATP; dGDP; dGTP; diphosphate(4-); fumaric acid; glycine; guanine; guanosine; guanosine 5'-monophosphate; hydrogen peroxide; hypoxanthine; inosine; phosphate(3-); phosphoric acid; water; xanthosine